MNXR183609: reaction in the MetaNetX namespace

Reaction: (31R)-8-ethyl-12-methylbacteriochlorophyllide c (MNXM1100663) + S-adenosyl-L-methionine (MNXM1363767) + H2O (WATER) = (31R)-8-ethyl-71-12-methylbacteriochlorophyllide c (MNXM1100791) + 5'-deoxyadenosine (MNXM1103313) + L-methionine (MNXM738804)
Not balanced or not checked.
Compounds:
- (31R)-8-ethyl-12-methylbacteriochlorophyllide c (MNXM1100663; seedM:cpd33612)
- S-adenosyl-L-methionine (MNXM1363767; chebi:59789), C15H23N6O5S, charge 1, SMILES C[S+](CC[C@H]([NH3+])C(=O)[O-])C[C@H]1O[C@@H](N2C=NC3=C2N=CN=C3N)[C@H](O)[C@@H]1O
- H2O (WATER; mnx:WATER), H2O, charge 0, SMILES [H]O[H]
- (31R)-8-ethyl-71-12-methylbacteriochlorophyllide c (MNXM1100791; seedM:cpd34668)
- 5'-deoxyadenosine (MNXM1103313; chebi:17319), C10H13N5O3, charge 0, SMILES C[C@H]1O[C@@H](N2C=NC3=C2N=CN=C3N)[C@H](O)[C@@H]1O
- L-methionine (MNXM738804; chebi:57844), C5H11NO2S, charge 0, SMILES CSCC[C@H]([NH3+])C(=O)[O-]

The same reaction in each source database:
- ModelSEED rxn40675: H2O + S-Adenosyl-L-methionine + (31R)-8-ethyl-12-methylbacteriochlorophyllide c = L-Methionine + H+ + 5'-Deoxyadenosine + (31R)-8-ethyl-71-12-methylbacteriochlorophyllide c
